Reactions and enzymes of one metabolic pathway
1. berberine + NADPH = 7,8-dihydroberberine + NADP+
   enzyme: no enzyme assigned
   note: natural substrates
   ids: MetaCyc RXN-15640
2. 7,8-dihydroberberine + NADPH + H+ = (R)-canadine + NADP+
   enzyme: no enzyme assigned
   note: natural substrates
   ids: MetaCyc RXN-15641
Gene names in square brackets are Swiss-Prot proteins with that EC number.

Pathway: (R)-canadine biosynthesis (MetaCyc pathway; reactions matched in BKMS-react)